Antioxidant and anti-inflammatory effects of cynaroside
The effects of cynaroside on lipid metabolism and lipid-related diseases: a mechanistic overview. Chenyi Cen, et al. Front Pharmacol. 2025;16(NA). PMC12350508, F5

Antioxidant and anti-inflammatory effects of cynaroside. Regarding antioxidant effect, cynaroside increased HO-1 activity and reduced ROS and lipid peroxidation by upregulating Nrf2, and favored Fe2+ release. In relation to anti-inflammatory effects, cynaroside effectively inhibited the production of NO and PGE2 and inhibited the expression of the corresponding enzymes, like iNOS and COX-2, which was associated with downregulation of the TLR4/Myd88/NF-κB/AP-1 pathway. Cynaroside blocks IL-1β secretion and inhibits the activation of NLRP3 inflammasome by increasing ICEBERG (caspase-1 inhibitor) levels. Cynaroside inhibits the expression of inflammation-related target genes by inhibiting the damage of STAT3 nuclear translocation, thereby antagonizing the JAK/STAT3 pathway activated by IL-22 and IL-6 and reducing the expression of inflammation molecules such as ICAM-1, VCAM-1, TNF-α, IL-1β and COX-2

Text mining of the figure suggests these Homo sapiens genes: IL6, TLR4, TYK2, JAK2, JAK1, STAT3, NLRP3, MYD88, KEAP1, IRAK1, TRAF6, IRAK2, MAF, VCAM1, ICAM1
